B3GNT5: pathway-derived functional interactions
Reactome functional interaction network. Organism: Homo sapiens.

B3GNT5 acts on [catalysis] MUC1, MUC12, MUC13, MUC15, MUC16, MUC17, MUC19, MUC2, MUC20, MUC21, MUC3A, MUC3B, MUC4, MUC5AC, MUC5B, MUC6, MUC7, MUCL1.